Relations of Homo sapiens RNF146 in Comparative Toxicogenomics Database, through Pathway Commons
Gene-to-gene relations here were derived automatically, often by joining two papers through a shared chemical. They need not mean that one gene acts on the other.

RNF146 has its state changed by ABCB1 [PMID 25728017, 28903495]; ALAD [PMID 16341691, 19515364, 20510440, 28903495, 30025905, 30081045]; ALDH2 [PMID 28212632, 28903495]; BACH1 [PMID 28903495, 36096218]; GCLM [PMID 25728017, 28903495]; GSTT1 [PMID 25728017, 28903495]; HECTD4 [PMID 28212632, 28903495]; MT2A [PMID 22005883, 28903495]; MYL2 [PMID 28212632, 28903495]; SLC11A2 [PMID 25483413, 28903495]; SLC4A7 [PMID 17687451, 28903495]; STIM1 [PMID 24953315, 28903495]; TRPC1 [PMID 24953315, 28903495]; VDR [PMID 19515364, 20692022, 23433214, 28903495].
RNF146 is affected by CH-223191 [PMID 28655636]; acrylamide [PMID 32763439]; aflatoxin B1 [PMID 27153756]; amiodarone [PMID 19774075]; amosite asbestos [PMID 29626692]; bazedoxifene [PMID 19914376]; benzo[a]pyrene [PMID 20498004]; butanal [PMID 26079696]; cisplatin [PMID 27594783]; copper(II) sulfate [PMID 19549813]; coumarin [PMID 35688186]; dicrotophos [PMID 28302478]; doxorubicin [PMID 29803840]; ethyl methanesulfonate [PMID 23649840]; formaldehyde [PMID 20655997]; fulvestrant [PMID 31601247]; lead(0) [PMID 28903495]; mifepristone [PMID 17584828]; pentanal [PMID 26079696]; quercetin [PMID 21632981]; sodium arsenite [PMID 34032870]; valproic acid [PMID 23179753, 25192806, 25979313, 29154799].